A compound

Properties:
  Sequence: ACGQFWWKCG EGKPPCCANF ACKIGLYLCL WSP
  Type: Peptide

Classification:
  Natural toxins > Venoms > Spider venoms > Jingzhaotoxins

Name of this compound: Jingzhaotoxin I
KEGG compound C20100
Also called: JZTX-I

Cross-references:
  PubChem: 135626560
